Type: synthetic organic

Targets:
- Aminopeptidase N [ANPEP] (inhibitor, inhibition; pKi 8.5; human; PMID 25692029, 11585456)
- Leukotriene A4 hydrolase [LTA4H] (inhibitor, inhibition; pKi 8.3; human; PMID 25692029, 18804029)
- Neutral endopeptidase [MME] (inhibitor, inhibition; pKi 8.9; human; PMID 25692029, 11585456)

Ligand: compound 1a [PMID: 25692029]